Fur regulon
Rhodospirillum rubrum ATCC 11170, RegPrecise 3

Biological process: Iron homeostasis
Effector: Iron ion, (Fe2+)
Regulator family: FUR
Regulator locus tag: Rru_A3767
Regulog: Fur - Rhodospirillales
Regulator type: Transcription factor
Regulation mode: repressor (activator)
Size: 46 genes in 21 operons
Method: comparative genomics reconstruction; positions are relative to the first gene's start codon

Regulated operons:
- bfd-bfr. Site: AATGCGATTGACTTGCAAA at -75 (score 5.2). Genes: bfd (Rru_A2196): Bacterioferritin-associated ferredoxin; bfr (Rru_A2195): Bacterioferritin.
- omp11-ftpB-Rru_A0847. Site: TATGATAATAAGAAGCATT at -130 (score 4.2). Genes: omp11 (Rru_A0845): TonB-dependent siderophore receptor; ftpB (Rru_A0846): Hypothetical protein FtpB in pyochelin gene cluster; Rru_A0847: PepSY-associated TM helix domain protein.
- Rru_A0841. Site: AACGATAATTAATATCATT at -179 (score 4.6). Genes: Rru_A0841: Transcriptional Regulator, AraC family.
- Rru_A0769. Site: TCTGCGTTTCATTCTCAAT at -76 (score 4.5). Genes: Rru_A0769: Ferric iron ABC transporter, iron-binding protein.
- Rru_A0879. Site: ATTGCAAATGACTTGCAAT at -98 (score 5.4). Genes: Rru_A0879: Transcriptional regulator, AraC family.
- Rru_A1054. Site: AACGATTATCAATAGCATT at -118 (score 4.2). Genes: Rru_A1054: Membrane protein involved in colicin uptake.
- mcp2. Site: AATGCTATTGATAATCGTT at -126 (score 4.2). Genes: mcp2 (Rru_A1053): Methyl-accepting chemotaxis protein.
- mcp. Site: AATGCTATTGAATATCGAT at -58 (score 4.4). Genes: mcp (Rru_A2321): Methyl-accepting chemotaxis protein.
- omp10. Site: AACGAGACTTATTAGCAAT at -169 (score 4.7). Genes: omp10 (Rru_A0880): TonB-dependent siderophore receptor.
- omp10. Site: CATGCGATTGAGACGCGAT at -104 (score 4). Genes: omp10 (Rru_A0838): TonB-dependent siderophore receptor.
- Rru_A1456. Site: CATGAGACGCATTTTCATT at -113 (score 4.5). Genes: Rru_A1456: Transcriptional regulator, AraC family.
- fecI-fecR-omp18. Site: TTTGCGAATAATTCTCAAA at -58 (score 5.2). Genes: fecI (Rru_A1438): DNA-directed RNA polymerase specialized sigma subunit, sigma24 homolog; fecR (Rru_A1439): Fe2+-dicitrate sensor, membrane component; omp18 (Rru_A1440): TonB-dependent siderophore receptor.
- Rru_A2799-Rru_A2798-Rru_A2797-Rru_A2796. Site: AATGAAAGTCATTCGCAAT at -194 (score 5.6). Genes: Rru_A2799: Cation transport ATPase; Rru_A2798: ABC-type phosphate transport system, permease component; Rru_A2797: Hypothetical protein; Rru_A2796: Probable cation-transporting P-type ATPase C (EC 3.6.3.-) (Metal-transporting ATPase Mta72).
- fecI2-fecR2. Site: AATGCGAAGCGTTTGCATT at 19 (score 4.9). Genes: fecI2 (Rru_A2372): DNA-directed RNA polymerase specialized sigma subunit, sigma24 homolog; fecR2 (Rru_A2373): Fe2+-dicitrate sensor, membrane component.
- mntX. Site: ATTAAGAATGAATTGCATA at -74 (score 4.7). Genes: mntX (Rru_A3164): Predicted manganese transporter.
- omp13-Rru_A2394-Rru_A2393-Rru_A2392-Rru_A2391-Rru_A2390-Rru_A2389-mntB-Rru_A2387. Site: CATGCGAACAAGTCGCATT at -53 (score 5). Genes: omp13 (Rru_A2395): TonB-dependent siderophore receptor; Rru_A2394: PepSY-associated TM helix domain protein; Rru_A2393: Hypothetical protein; Rru_A2392: Hypothetical protein; Rru_A2391: Hypothetical protein; Rru_A2390: Manganese-binding protein; Rru_A2389: ABC transporter ATP-binding protein; mntB (Rru_A2388): Manganese transport system membrane protein mntB; Rru_A2387: ABC-type metal ion transport system, periplasmic component/surface adhesin.
- Rru_A2763-Rru_A2762. Site: AATGAGAGTGATTCTCATG at -97 (score 5.4). Genes: Rru_A2763: Sensory box/GGDEF family protein; Rru_A2762: High-affinity Fe2+/Pb2+ permease.
- mtr1-COG3470. Site: AATGAAAATGCATGGCTTT at -61 (score 3.8). Genes: mtr1 (Rru_A2809): High-affinity Fe2+/Pb2+ permease; COG3470 (Rru_A2808): Uncharacterized protein probably involved in high-affinity Fe2+ transport.
- efeU-efeO-efeB-efeO2. Site: ATTGATAATTAATCTCATT at -41 (score 5.3). Genes: efeU (Rru_A2597): Ferrous iron transport permease EfeU; efeO (Rru_A2598): Ferrous iron transport periplasmic protein EfeO, contains peptidase-M75 domain and (frequently) cupredoxin-like domain; efeB (Rru_A2599): Ferrous iron transport peroxidase EfeB; efeO2 (Rru_A2600): Ferrous iron transport periplasmic protein EfeO, contains peptidase-M75 domain and (frequently) cupredoxin-like domain.
- exbB-exbD-tonB. Site: ATTAATAGTCAATTGCATT at -197 (score 4.6). Genes: exbB (Rru_A2155): biopolymer transport ExbB protein; exbD (Rru_A2154): biopolymer transport ExbD protein; tonB (Rru_A2153): Ferric siderophore transport system, periplasmic binding protein TonB.
- fecI3-fecR3. Site: AATGATAGTCGTTCGCAAA at -103 (score 4.9). Genes: fecI3 (Rru_A2397): DNA-directed RNA polymerase specialized sigma subunit, sigma24 homolog; fecR3 (Rru_A2396): Fe2+-dicitrate sensor, membrane component.
